Reaction: L-homoserine (MNXM353) [side 1] + L-citrulline (MNXM732471) [side 2] = L-homoserine (MNXM353) [side 2] + L-citrulline (MNXM732471) [side 1]
Mass and charge balanced. Transport between compartments.
Compounds:
- L-homoserine (MNXM353; chebi:57476), C4H9NO3, charge 0, SMILES [NH3+][C@@H](CCO)C(=O)[O-]
- L-citrulline (MNXM732471; chebi:57743), C6H13N3O3, charge 0, SMILES NC(=O)NCCC[C@H]([NH3+])C(=O)[O-]

The same reaction in each source database:
- BiGG: L-Citrulline [cytosol] + L-Homoserine [extracellular] = L-Homoserine [cytosol] + L-Citrulline [extracellular]

Names: Amino Acid-Polyamine-Organocation (APC)
EC numbers: 2.A.3.8.15
Source identifiers: BiGG r2070
MetaNetX MNXR105979
